Organism: Homo sapiens
Category: Metabolite Pathway / Drug Action

Compounds and other labels in the diagram:
Prazosin

Pathway: Prazosin Drug Metabolism Action Pathway (SMP0142913, PW144581)